A KEGG ortholog group

Reactions catalysed:
- Isonocardicin A <=> Nocardicin A (R03073)
- Isonocardicin C <=> Nocardicin C (R10883)

Pathways:
- Monobactam biosynthesis (map00261)
- Metabolic pathways (map01100)
- Biosynthesis of secondary metabolites (map01110)

Modules:
- Nocardicin A biosynthesis, L-pHPG + arginine + serine => nocardicin A (M00736)

Functional classification:
- KEGG Orthology (KO) > Brite Hierarchies > Protein families: metabolism > Polyketide biosynthesis proteins
- Enzymes > 5. Isomerases > 5.1  Racemases and epimerases > 5.1.1  Acting on amino acids and derivatives > 5.1.1.14  nocardicin A epimerase
- Polyketide biosynthesis proteins > Nonribosomal peptide tailoring proteins > Others

Name of this ortholog: nocardicin-A epimerase
KEGG ortholog K19105
Symbol: nocJ
EC: 5.1.1.14

Cross-references:
- GO: 0050143

References:
- Kelly WL and Townsend CA. Mutational analysis and characterization of nocardicin C-9' epimerase. J Biol Chem 279:38220-7 (2004) doi:10.1074/jbc.M405450200
- Gunsior M et al. The biosynthetic gene cluster for a monocyclic beta-lactam antibiotic, nocardicin A. Chem Biol 11:927-38 (2004) doi:10.1016/j.chembiol.2004.04.012
